Tagatose-6-phosphate kinase (gene LACC, UniProt Q4L872, HMDBP13245); also called Phosphotagatokinase

Organism: Staphylococcus haemolyticus JCSC1435
EC: 2.7.1.144
Domains: PfkB (PF00294)

Pathways:
D-tagatose 6-phosphate degradation; Galactose metabolism (map00052)

Gene Ontology:
Biological process: lactose catabolic process via tagatose-6-phosphate; D-tagatose 6-phosphate catabolic process
Molecular function: ATP binding; tagatose-6-phosphate kinase activity

References:
PMID 16237012